Ankrd2 (MGI:MGI:1861447)
Organism: Mus musculus
Type: Gene Ontology causal activity model

Annotated activities:
- Ankrd2 has RNA polymerase II-specific DNA-binding transcription factor binding [sequence orthology: GO_REF:0000008]
- Ankrd2 has chromatin binding; input Gsk3b; occurs in myoblast [direct assay: PMID 24434510]
- Ankrd2 acts causally upstream of or within negative regulation of transcription by RNA polymerase II [sequence orthology: GO_REF:0000008]
- Ankrd2 acts causally upstream of or within response to muscle stretch [author statement supported by traceable reference: PMID 20227383]
- Ankrd2 acts causally upstream of or within negative regulation of myotube differentiation (occurs in myoblast) [mutant phenotype: PMID 23824195]
- Ankrd2 acts causally upstream of or within regulation of transcription by RNA polymerase II (part of response to oxidative stress) [sequence orthology: GO_REF:0000008]
- Ankrd2 acts causally upstream of or within regulation of intrinsic apoptotic signaling pathway by p53 class mediator (occurs in myoblast) [direct assay: PMID 18302940]
- Ankrd2 acts causally upstream of or within regulation of cytokine production [mutant phenotype: PMID 24434510]
- Ankrd2 acts causally upstream of or within regulation of myoblast proliferation (occurs in myoblast) [mutant phenotype: PMID 18302940]
- Ankrd2 acts causally upstream of or within skeletal muscle cell differentiation [mutant phenotype: PMID 22147266]
Other statements:
- Ankrd2 (located in I band (part of triceps surae muscle)) [direct assay: PMID 14741210]
- Ankrd2 (located in PML body (part of myoblast)) [direct assay: PMID 24434510]
- Ankrd2 (located in cytoplasm (part of myotube)) [direct assay: PMID 24434510]
- Ankrd2 (located in nucleus (part of myoblast)) [direct assay: PMID 18302940]
- Ankrd2 (located in sarcomere) [direct assay: PMID 12004005]